gck (ZFIN:ZDB-GENE-060825-204)
GO-CAM causal activity model. Organism: Danio rerio.

Annotated activities:
- gck acts causally upstream of or within glucose homeostasis [mutant phenotype: PMID 26963759]
- gck acts causally upstream of or within type B pancreatic cell development [mutant phenotype: PMID 26963759]
- gck acts causally upstream of or within pancreas regeneration [mutant phenotype: PMID 26963759]
- gck acts causally upstream of or within endocrine pancreas development [mutant phenotype: PMID 26963759]